EIF5A hypusination in Archaeoglobus fulgidus (strain ATCC 49558 / DSM 4304 / JCM 9628 / NBRC 100126 / VC-16)

Class: Protein modification

Member: Probable deoxyhypusine synthase 1, gene dys1 (AF_2195), UniProt O28088, EC 2.5.1.46
  [eIF5A protein]-L-lysine + spermidine = [eIF5A protein]-deoxyhypusine + propane-1,3-diamine [RHEA:33299]
  Cofactors: NAD(+)
  Function: Catalyzes the NAD-dependent oxidative cleavage of spermidine and the subsequent transfer of the butylamine moiety of spermidine to the epsilon-amino group of a specific lysine residue of the eIF-5A precursor protein to form the intermediate deoxyhypusine residue.
Member: Probable deoxyhypusine synthase 2, gene dys2 (AF_2300), UniProt O27984, EC 2.5.1.46
  [eIF5A protein]-L-lysine + spermidine = [eIF5A protein]-deoxyhypusine + propane-1,3-diamine [RHEA:33299]
  Cofactors: NAD(+)
